Putative DNA utilization protein HofN (hofN, b3394, UniProt P64634)

Organism: Escherichia coli K-12 MG1655
General function: carbon utilization
Specific function: Required for the use of extracellular DNA as a nutrient.

Gene Ontology
Function: carbon utilization; integral component of membrane; plasma membrane